Participants:
- a 1,2-diacyl-3-O-(beta-D-galactosyl)-sn-glycerol [1,2-diacyl-3-β-D-galactosyl-sn-glycerol]: CHEBI:17615; formula C11H16O10R2, charge 0; SMILES [1*]C(=O)OC[C@H](CO[C@@H]1O[C@H](CO)[C@H](O)[C@H](O)[C@H]1O)OC([2*])=O
- a 1,2-diacylglycerol [1,2-diglyceride]: CHEBI:49172; formula C5H6O5R2, charge 0; SMILES [1*]C(=O)OCC(CO)OC([2*])=O
- a 2-acyl-3-O-(beta-D-galactosyl)-sn-glycerol [2-O-acyl-3-O-β-D-galactosyl-sn-glycerol]: CHEBI:18063; formula C10H17O9R, charge 0; SMILES *C(=O)O[C@H](CO)CO[C@@H]1O[C@H](CO)[C@H](O)[C@H](O)[C@H]1O
- a triacylglycerol [triglyceride]: CHEBI:17855; formula C6H5O6R3, charge 0; SMILES [1*]C(=O)OCC(COC([3*])=O)OC([2*])=O
Reaction SMILES (left to right): [1*]C(=O)OC[C@H](CO[C@@H]1O[C@H](CO)[C@H](O)[C@H](O)[C@H]1O)OC([2*])=O.[1*]C(=O)OCC(CO)OC([2*])=O>>*C(=O)O[C@H](CO)CO[C@@H]1O[C@H](CO)[C@H](O)[C@H](O)[C@H]1O.[1*]C(=O)OCC(COC([3*])=O)OC([2*])=O
Status: preliminary, chemically balanced.

These participants make up RHEA:77959: a 1,2-diacyl-3-O-(beta-D-galactosyl)-sn-glycerol + a 1,2-diacylglycerol = a 2-acyl-3-O-(beta-D-galactosyl)-sn-glycerol + a triacylglycerol
Specific form of: a 1,2-diacyl-3-O-(beta-D-galactosyl)-sn-glycerol + a 1,2-diacylglycerol = an acyl-3-O-(beta-D-galactosyl)-sn-glycerol + a triacylglycerol (RHEA:68116)
